Prasinovirus DNA polymerase exonuclease subunit
KEGG ortholog K26696

Functional classification:
* KEGG Orthology (KO) > Not Included in Pathway or Brite > Unclassified: genetic information processing > Viral proteins
